# homeobox protein TGIF2
KEGG ortholog K19553
Symbol: TGIF2

## Pathways
  TGF-beta signaling pathway (map04350)

## Functional classification
  KEGG Orthology (KO) > Brite Hierarchies > Protein families: genetic information processing > Transcription factors
  Transcription factors > Eukaryotic type > Helix-turn-helix > Homeo domain TALE

## Genes in model organisms
  Homo sapiens (human): TGIF2
  Mus musculus (house mouse): Tgif2
  Rattus norvegicus (rat): Tgif2
  Danio rerio (zebrafish): tgif2

## References
  Wang Y et al. Transgenic analyses of TGIF family proteins in Drosophila imply their role in cell growth. J Genet Genomics 35:457-65 (2008) doi:10.1016/S1673-8527(08)60063-6
  Melhuish TA et al. TGIF2 interacts with histone deacetylase 1 and represses transcription. J Biol Chem 276:32109-14 (2001) doi:10.1074/jbc.M103377200
  Hu Y et al. Differential roles of TGIF family genes in mammalian reproduction. BMC Dev Biol 11:58 (2011) doi:10.1186/1471-213X-11-58
